NADH dehydrogenase subunit 5 (gene ND5, UniProt C5IXC8, BMDBP00347)

Organism: Bos taurus
Type: enzyme
General function: Energy production and conversion
Specific function: Core subunit of the mitochondrial membrane respiratory chain NADH dehydrogenase (Complex I) that is believed to belong to the minimal assembly required for catalysis. Complex I functions in the transfer of electrons from NADH to the respiratory chain. The immediate electron acceptor for the enzyme is believed to be ubiquinone.

Associated metabolites:
NAD; Ubiquinol; QH2; NADH; Ubiquinone; Ubiquinol-6